PNPLA5 (Homo sapiens): relations recorded in Comparative Toxicogenomics Database

PNPLA5 is affected by Resveratrol [PMID 19371625]; benzo[a]pyrene [PMID 27901495]; bisphenol A [PMID 31601247]; fulvestrant [PMID 31601247]; silicon dioxide [PMID 34973136]; valproic acid [PMID 29154799].